Actr2: innate immunity interactions
Curated in InnateDB. Organism: Mus musculus.

- Eed interacts with Actr2 (physical association). coimmunoprecipitation, stem cell, embryo, PMID 24457600; affinity chromatography technology, PMID 24457600
- Stat4 interacts with Actr2 (transcriptional regulation; Actr2 dna). chromatin immunoprecipitation array, CD4-positive helper T cell, PMID 19710469